Organism: Salmonella choleraesuis (strain SC-B67)

Member: Cyclic pyranopterin monophosphate synthase, gene moaC (SCH_0802), UniProt Q57RF3, EC 4.6.1.17
  (8S)-3',8-cyclo-7,8-dihydroguanosine 5'-triphosphate = cyclic pyranopterin phosphate + diphosphate [RHEA:49580]
  Function: Catalyzes the conversion of (8S)-3',8-cyclo-7,8-dihydroguanosine 5'-triphosphate to cyclic pyranopterin monophosphate (cPMP).
  Evidence for the pathway: by sequence model

Pathway: molybdopterin biosynthesis (cofactor biosynthesis) in Salmonella choleraesuis (strain SC-B67).
